Type: protein
Organism: Severe acute respiratory syndrome-related coronavirus

Targets:
1. E ([this protein], Severe acute respiratory syndrome-related coronavirus) up-regulates Apoptosis (phenotype) (indirect). PMID 16048439
2. E ([this protein], Severe acute respiratory syndrome-related coronavirus) up-regulates the activity of NLRP3 inflammasome (complex) (indirect). PMID 32133002
3. E ([this protein], Severe acute respiratory syndrome-related coronavirus) up-regulates the activity of p38 (protein family) (indirect). PMID 25122212
4. E ([this protein], Severe acute respiratory syndrome-related coronavirus) down-regulates the activity of BCL2L1 (indirect). PMID 16048439
5. E ([this protein], Severe acute respiratory syndrome-related coronavirus) down-regulates the activity of ERN1 (indirect). PMID 22028656
6. E ([this protein], Severe acute respiratory syndrome-related coronavirus) up-regulates the activity of SDCBP by relocalization. PMID 25122212

Regulator: E
Identifier: P59637
Protein name: Envelope small membrane protein